Coelenterazine-CBP (cpd37006) in ModelSEED biochemistry

formula C20H14N3OR4, charge 0; SMILES *~n1c(-c2ccc(*)cc2)cn2c(O)c(Cc3ccc(*)cc3)nc2c1C*

Synonyms: a coelenterazine-[coelenterazine-binding protein]

MetaCyc Coelenterazine-CBP

Formed in:
- Coelenterazines + Coelenterazine-binding-proteins <=> Coelenterazine-CBP (rxn42061)
Consumed in:
- 3 Ca2+ + Coelenterazine-CBP <=> Coelenterazines + CBP-Calcium (rxn45078)